trigonelline biosynthesis

1 reaction in ModelSEED biochemistry, ordered through shared intermediates.

1. S-Adenosyl-L-methionine:nicotinate N-methyltransferase (rxn01262): S-Adenosyl-L-methionine + Niacin <=> S-Adenosyl-homocysteine + Gynesine. EC 2.1.1.7

Classes: Pyrrolidine, Piperidine and Pyridine Alkaloid Biosynthesis; Non protein Amino Acid Biosynthesis; Alkaloid Biosynthesis; Nitrogen-Containing Secondary Compound Biosynthesis; Secondary Metabolite Biosynthesis